lipopolysaccharide, E coli O55-B5 (part 9 of 12)
Mus musculus, Comparative Toxicogenomics Database, MeSH C482199

- Kynurenic Acid inhibits the reaction [lipopolysaccharide, E coli O55-B5 results in increased secretion of TNF protein] (PMID 35123988)
- lead acetate promotes the reaction [lipopolysaccharide, E coli O55-B5 results in increased expression of TNF protein] (PMID 16581537)
- leonurine inhibits the reaction [lipopolysaccharide, E coli O55-B5 results in increased expression of TNF mRNA] (PMID 31005592)
- ligustilide inhibits the reaction [lipopolysaccharide, E coli O55-B5 results in increased expression of TNF mRNA] (PMID 33130971)
- ligustilide inhibits the reaction [lipopolysaccharide, E coli O55-B5 results in increased secretion of TNF protein] (PMID 33130971)
- [lipopolysaccharide, E coli O55-B5 co-treated with Adenosine Triphosphate] results in increased expression of TNF mRNA (PMID 37544346)
- [lipopolysaccharide, E coli O55-B5 co-treated with Adenosine Triphosphate] results in increased secretion of TNF protein (PMID 29378952, 37544346)
- [lipopolysaccharide, E coli O55-B5 co-treated with Cannabidiol] results in decreased expression of TNF mRNA (PMID 30742662)
- [lipopolysaccharide, E coli O55-B5 co-treated with Dronabinol] results in decreased expression of TNF mRNA (PMID 30742662)
- [lipopolysaccharide, E coli O55-B5 co-treated with Galactosamine] results in increased expression of TNF protein (PMID 24830863, 30550845, 31332890)
- [lipopolysaccharide, E coli O55-B5 co-treated with Nigericin] results in increased secretion of TNF protein (PMID 29378952)
- [lipopolysaccharide, E coli O55-B5 co-treated with Poly dA-dT] results in increased secretion of TNF protein (PMID 29378952)
- lipopolysaccharide, E coli O55-B5 promotes the reaction [[Chromium Alloys co-treated with titanium alloy (TiAl6V4) co-treated with titanium nitride co-treated with Silicon Dioxide] results in increased expression of TNF protein] (PMID 12168658)
- lipopolysaccharide, E coli O55-B5 promotes the reaction [perfluorooctane sulfonic acid affects the expression of TNF protein] (PMID 19540903)
- lipopolysaccharide, E coli O55-B5 promotes the reaction [perfluorooctanoic acid affects the expression of TNF protein] (PMID 19540903)
- lipopolysaccharide, E coli O55-B5 results in increased expression of and results in increased secretion of TNF protein (PMID 33706241)
- lipoxin A4 inhibits the reaction [lipopolysaccharide, E coli O55-B5 results in increased expression of TNF protein] (PMID 29969931)
- lonafarnib inhibits the reaction [[Alendronate co-treated with Lovastatin co-treated with lipopolysaccharide, E coli O55-B5] results in increased secretion of TNF protein] (PMID 21430599)
- manumycin inhibits the reaction [[Alendronate co-treated with Lovastatin co-treated with lipopolysaccharide, E coli O55-B5] results in increased secretion of TNF protein] (PMID 21430599)
- Metformin inhibits the reaction [lipopolysaccharide, E coli O55-B5 results in increased expression of TNF protein] (PMID 29859833)
- methyl 5-((tert-butylcarbamothioylhydrazinylidene)methyl)-1-(2,4-difluorophenyl)pyrazole-4-carboxylate inhibits the reaction [Kynurenic Acid inhibits the reaction [lipopolysaccharide, E coli O55-B5 results in increased expression of TNF protein]] (PMID 35123988)
- mitochondrial uncoupler BAM15 inhibits the reaction [[Adenosine Triphosphate co-treated with lipopolysaccharide, E coli O55-B5] results in increased expression of TNF mRNA] (PMID 33524445)
- MW167 inhibits the reaction [lipopolysaccharide, E coli O55-B5 results in increased expression of TNF protein] (PMID 37671635)
- naphthalene inhibits the reaction [lipopolysaccharide, E coli O55-B5 results in increased expression of TNF protein] (PMID 17526599)
- neocuproine inhibits the reaction [lipopolysaccharide, E coli O55-B5 results in increased expression of TNF protein] (PMID 23604539)
- Niclosamide inhibits the reaction [[Adenosine Triphosphate co-treated with lipopolysaccharide, E coli O55-B5] results in increased expression of TNF mRNA] (PMID 33524445)
- nimbolide inhibits the reaction [lipopolysaccharide, E coli O55-B5 results in increased expression of TNF mRNA] (PMID 34780724)
- nuciferine inhibits the reaction [lipopolysaccharide, E coli O55-B5 results in increased expression of TNF mRNA] (PMID 30056259)
- nuciferine inhibits the reaction [lipopolysaccharide, E coli O55-B5 results in increased expression of TNF protein] (PMID 37734199)
- nuciferine inhibits the reaction [lipopolysaccharide, E coli O55-B5 results in increased secretion of TNF protein] (PMID 30056259, 37734199)
- ONO 1301 inhibits the reaction [[Galactosamine co-treated with lipopolysaccharide, E coli O55-B5] results in increased expression of TNF mRNA] (PMID 28887131)
- Pentoxifylline inhibits the reaction [lead acetate promotes the reaction [lipopolysaccharide, E coli O55-B5 results in increased expression of TNF protein]] (PMID 16581537)
- [Pentoxifylline results in decreased expression of TNF mRNA] results in decreased susceptibility to [lipopolysaccharide, E coli O55-B5 co-treated with trovafloxacin] (PMID 17709330)
- Quercetin inhibits the reaction [lipopolysaccharide, E coli O55-B5 results in increased secretion of TNF protein] (PMID 27257013)
- Resveratrol inhibits the reaction [lipopolysaccharide, E coli O55-B5 results in increased expression of TNF mRNA] (PMID 24041027)
- Rotenone inhibits the reaction [[lipopolysaccharide, E coli O55-B5 co-treated with Galactosamine] results in increased expression of TNF mRNA] (PMID 24830863)
- Rotenone inhibits the reaction [[lipopolysaccharide, E coli O55-B5 co-treated with Galactosamine] results in increased expression of TNF protein] (PMID 24830863)
- sorbinil inhibits the reaction [lipopolysaccharide, E coli O55-B5 results in increased expression of TNF protein] (PMID 24021941)
- Synephrine inhibits the reaction [lipopolysaccharide, E coli O55-B5 results in increased expression of TNF protein] (PMID 24487736)
- tetralin analog inhibits the reaction [lipopolysaccharide, E coli O55-B5 results in increased expression of TNF protein] (PMID 26731479)
- tetrathiomolybdate inhibits the reaction [lipopolysaccharide, E coli O55-B5 results in increased expression of TNF mRNA] (PMID 21724870)
- tetrathiomolybdate inhibits the reaction [lipopolysaccharide, E coli O55-B5 results in increased secretion of TNF protein] (PMID 21724870)
- theaflavin-3,3'-digallate inhibits the reaction [lipopolysaccharide, E coli O55-B5 results in increased expression of TNF mRNA] (PMID 27871911)
- theaflavin-3,3'-digallate inhibits the reaction [lipopolysaccharide, E coli O55-B5 results in increased secretion of TNF protein] (PMID 27871911)
- tin protoporphyrin IX inhibits the reaction [Resveratrol inhibits the reaction [lipopolysaccharide, E coli O55-B5 results in increased expression of TNF mRNA]] (PMID 24041027)
- TNF protein affects the susceptibility to [lipopolysaccharide, E coli O55-B5 co-treated with trovafloxacin] (PMID 17709330)
- [trovafloxacin co-treated with lipopolysaccharide, E coli O55-B5] results in increased expression of TNF protein (PMID 17709330, 18930950)
- TRPV1 gene mutant form inhibits the reaction [1-(2-(1-adamantyl)ethyl)-1-pentyl-3-(3-(4-pyridyl)propyl)urea inhibits the reaction [lipopolysaccharide, E coli O55-B5 results in increased expression of TNF protein]] (PMID 19878665)
- TRPV1 gene mutant form inhibits the reaction [Capsaicin inhibits the reaction [lipopolysaccharide, E coli O55-B5 results in increased expression of TNF protein]] (PMID 19878665)
- U 0126 inhibits the reaction [lead acetate promotes the reaction [lipopolysaccharide, E coli O55-B5 results in increased expression of TNF protein]] (PMID 16581537)
- USP25 protein affects the reaction [Chloroquine inhibits the reaction [lipopolysaccharide, E coli O55-B5 results in increased expression of TNF mRNA]] (PMID 28134560)
- USP25 protein affects the reaction [Chloroquine inhibits the reaction [lipopolysaccharide, E coli O55-B5 results in increased secretion of TNF protein]] (PMID 28134560)
- VCE-003 analog inhibits the reaction [lipopolysaccharide, E coli O55-B5 results in increased expression of TNF mRNA] (PMID 29338785)
- VCE-003 inhibits the reaction [lipopolysaccharide, E coli O55-B5 results in increased expression of TNF mRNA] (PMID 29338785)
- VCE-003 inhibits the reaction [lipopolysaccharide, E coli O55-B5 results in increased secretion of TNF protein] (PMID 29338785)
- zopolrestat inhibits the reaction [lipopolysaccharide, E coli O55-B5 results in increased expression of TNF protein] (PMID 24021941)
- [trovafloxacin co-treated with lipopolysaccharide, E coli O55-B5] results in increased expression of TNFAIP3 mRNA (PMID 18930950)
- MW167 inhibits the reaction [lipopolysaccharide, E coli O55-B5 results in increased expression of TNNI3 protein] (PMID 37671635)
- [trovafloxacin co-treated with lipopolysaccharide, E coli O55-B5] results in decreased expression of TUBB4B mRNA (PMID 18930950)
- [trovafloxacin co-treated with lipopolysaccharide, E coli O55-B5] results in decreased expression of TXLNG mRNA (PMID 18930950)
- [trovafloxacin co-treated with lipopolysaccharide, E coli O55-B5] results in decreased expression of UBE2I mRNA (PMID 18930950)
- [trovafloxacin co-treated with lipopolysaccharide, E coli O55-B5] results in increased expression of UPP1 mRNA (PMID 18930950)
- Resveratrol inhibits the reaction [lipopolysaccharide, E coli O55-B5 results in decreased expression of UQCRC1 protein] (PMID 24041027)
- tin protoporphyrin IX inhibits the reaction [Resveratrol inhibits the reaction [lipopolysaccharide, E coli O55-B5 results in decreased expression of UQCRC1 protein]] (PMID 24041027)
- Chloroquine promotes the reaction [lipopolysaccharide, E coli O55-B5 results in increased expression of USP2 mRNA] (PMID 28134560)
- lipopolysaccharide, E coli O55-B5 promotes the reaction [Chloroquine results in increased expression of USP2 mRNA] (PMID 28134560)
- [Chloroquine co-treated with lipopolysaccharide, E coli O55-B5] results in increased expression of USP25 mRNA (PMID 28134560)
- Chloroquine inhibits the reaction [lipopolysaccharide, E coli O55-B5 results in decreased expression of USP25 mRNA] (PMID 28134560)
- [lipopolysaccharide, E coli O55-B5 co-treated with Chloroquine] results in increased expression of USP25 protein (PMID 28134560)
- lipopolysaccharide, E coli O55-B5 inhibits the reaction [Chloroquine results in increased expression of USP25 mRNA] (PMID 28134560)
- USP25 protein affects the reaction [[Chloroquine co-treated with lipopolysaccharide, E coli O55-B5] results in increased expression of USP25 mRNA] (PMID 28134560, 28134560)
- Chloroquine inhibits the reaction [lipopolysaccharide, E coli O55-B5 results in decreased expression of USP28 mRNA] (PMID 28134560)
- lipopolysaccharide, E coli O55-B5 inhibits the reaction [Chloroquine results in increased expression of USP28 mRNA] (PMID 28134560)
- Chloroquine inhibits the reaction [lipopolysaccharide, E coli O55-B5 results in decreased expression of USP7 mRNA] (PMID 28134560)
- lipopolysaccharide, E coli O55-B5 inhibits the reaction [Chloroquine results in increased expression of USP7 mRNA] (PMID 28134560)
- Acetylcysteine inhibits the reaction [Drugs, Chinese Herbal inhibits the reaction [lipopolysaccharide, E coli O55-B5 results in increased expression of VCAM1 protein]] (PMID 19642688)
- Drugs, Chinese Herbal inhibits the reaction [lipopolysaccharide, E coli O55-B5 results in increased expression of VCAM1 protein] (PMID 19642688)
- lipopolysaccharide, E coli O55-B5 results in increased secretion of and results in increased expression of VCAM1 protein (PMID 21724870)
- tetrathiomolybdate inhibits the reaction [lipopolysaccharide, E coli O55-B5 results in increased expression of VCAM1 mRNA] (PMID 21724870)
- tetrathiomolybdate inhibits the reaction [lipopolysaccharide, E coli O55-B5 results in increased secretion of and results in increased expression of VCAM1 protein] (PMID 21724870)
- bisphenol A diglycidyl ether affects the reaction [[cobaltous chloride co-treated with lipopolysaccharide, E coli O55-B5 co-treated with Phloretin] results in increased expression of VEGFA mRNA] (PMID 32408695)
- bisphenol A diglycidyl ether affects the reaction [[cobaltous chloride co-treated with lipopolysaccharide, E coli O55-B5 co-treated with Phlorhizin] results in increased expression of VEGFA mRNA] (PMID 32408695)
- bisphenol A diglycidyl ether inhibits the reaction [Phloretin promotes the reaction [[cobaltous chloride co-treated with lipopolysaccharide, E coli O55-B5] results in increased secretion of VEGFA protein]] (PMID 32408695)
- [cobaltous chloride co-treated with lipopolysaccharide, E coli O55-B5 co-treated with Phloretin] results in increased expression of VEGFA mRNA (PMID 32408695)
- [cobaltous chloride co-treated with lipopolysaccharide, E coli O55-B5 co-treated with Phlorhizin] results in increased expression of VEGFA mRNA (PMID 32408695)
- [cobaltous chloride co-treated with lipopolysaccharide, E coli O55-B5] results in increased secretion of VEGFA protein (PMID 32408695)
- [lipopolysaccharide, E coli O55-B5 co-treated with Cannabidiol] results in increased expression of VEGFA mRNA (PMID 30742662)
- neocuproine inhibits the reaction [lipopolysaccharide, E coli O55-B5 results in increased expression of VEGFA protein] (PMID 23604539)
- Phloretin promotes the reaction [[cobaltous chloride co-treated with lipopolysaccharide, E coli O55-B5] results in increased secretion of VEGFA protein] (PMID 32408695)
- [trovafloxacin co-treated with lipopolysaccharide, E coli O55-B5] results in decreased expression of VEGFA mRNA (PMID 18930950)
- [lipopolysaccharide, E coli O55-B5 co-treated with Cannabidiol] results in decreased expression of WNT1 mRNA (PMID 30742662)
- [lipopolysaccharide, E coli O55-B5 co-treated with Dronabinol] results in decreased expression of WNT1 mRNA (PMID 30742662)
- [trovafloxacin co-treated with lipopolysaccharide, E coli O55-B5] results in increased expression of XDH mRNA (PMID 18930950)
- [trovafloxacin co-treated with lipopolysaccharide, E coli O55-B5] results in decreased expression of XIAP mRNA (PMID 18930950)
- [lipopolysaccharide, E coli O55-B5 co-treated with Benzo(a)pyrene] affects the expression of XPA mRNA (PMID 28987381)
- [trovafloxacin co-treated with lipopolysaccharide, E coli O55-B5] results in increased expression of ZFAND5 mRNA (PMID 18930950)

Effects on cell and tissue processes:
- corynoline promotes the reaction [lipopolysaccharide, E coli O55-B5 results in increased activation of protein kinase B activity], in Mammary Glands, Animal (PMID 34477289)
- lipopolysaccharide, E coli O55-B5 results in increased activation of protein kinase B activity, in Mammary Glands, Animal (PMID 34477289)
- leonurine inhibits the reaction [lipopolysaccharide, E coli O55-B5 results in increased apoptotic nuclear changes], in Myocytes, Cardiac (PMID 31005592)
- lipopolysaccharide, E coli O55-B5 results in increased apoptotic nuclear changes, in Myocytes, Cardiac (PMID 31005592)
- (2-(4-(4-isopropoxybenzyl)-phenylamino) imidazoline) inhibits the reaction [ONO 1301 inhibits the reaction [[Galactosamine co-treated with lipopolysaccharide, E coli O55-B5] results in increased apoptotic process]], in Liver (PMID 28887131)
- 2-(4-morpholinyl)-8-phenyl-4H-1-benzopyran-4-one affects the reaction [GDF11 protein affects the reaction [[lipopolysaccharide, E coli O55-B5 co-treated with Galactosamine] affects apoptotic process]], in Hepatocytes (PMID 37934488)
- 3-Hydroxybutyric Acid promotes the reaction [[lipopolysaccharide, E coli O55-B5 co-treated with Galactosamine] results in increased apoptotic process], in Liver, Hepatocytes (PMID 31332890)
- 6-methoxyflavone inhibits the reaction [lipopolysaccharide, E coli O55-B5 results in increased apoptotic process], in Microglia, Cell Line, Transformed (PMID 35272244)
- Acetylcysteine inhibits the reaction [[Galactosamine co-treated with lipopolysaccharide, E coli O55-B5] results in increased apoptotic process], in Liver (PMID 28887131)
- [Galactosamine co-treated with lipopolysaccharide, E coli O55-B5] results in increased apoptotic process, in Liver (PMID 28887131)
- GDF11 protein affects the reaction [[lipopolysaccharide, E coli O55-B5 co-treated with Galactosamine] affects apoptotic process], in Hepatocytes (PMID 37934488)
- GW 506033X inhibits the reaction [lipopolysaccharide, E coli O55-B5 results in increased apoptotic process], in Lung (PMID 28511573)
- jujuboside A inhibits the reaction [lipopolysaccharide, E coli O55-B5 results in increased apoptotic process], in Myocytes, Cardiac (PMID 36502962)
- KL protein inhibits the reaction [Tetrachlorodibenzodioxin promotes the reaction [lipopolysaccharide, E coli O55-B5 results in increased apoptotic process]], in Seminiferous Tubules (PMID 29885354)
- [lipopolysaccharide, E coli O55-B5 co-treated with Galactosamine] affects apoptotic process, in Hepatocytes (PMID 37934488)
- [lipopolysaccharide, E coli O55-B5 co-treated with Galactosamine] results in increased apoptotic process, in Liver (PMID 24830863)
- [lipopolysaccharide, E coli O55-B5 co-treated with Galactosamine] results in increased apoptotic process, in Liver, Hepatocytes (PMID 31332890)
- lipopolysaccharide, E coli O55-B5 results in increased apoptotic process, in Seminiferous Tubules (PMID 29885354)
- lipopolysaccharide, E coli O55-B5 results in increased apoptotic process, in Lung (PMID 28511573)
- lipopolysaccharide, E coli O55-B5 results in increased apoptotic process, in Myocardium (PMID 37671635)
- lipopolysaccharide, E coli O55-B5 results in increased apoptotic process, in Microglia, Cell Line, Transformed (PMID 35272244)
- lipopolysaccharide, E coli O55-B5 results in increased apoptotic process, in Myocytes, Cardiac (PMID 36502962)
- MW167 inhibits the reaction [lipopolysaccharide, E coli O55-B5 results in increased apoptotic process], in Myocardium (PMID 37671635)
- ONO 1301 inhibits the reaction [[Galactosamine co-treated with lipopolysaccharide, E coli O55-B5] results in increased apoptotic process], in Liver (PMID 28887131)
- Rotenone inhibits the reaction [[lipopolysaccharide, E coli O55-B5 co-treated with Galactosamine] results in increased apoptotic process], in Liver (PMID 24830863)
- stattic inhibits the reaction [[Galactosamine co-treated with lipopolysaccharide, E coli O55-B5] results in increased apoptotic process], in Liver (PMID 28887131)
- Tetrachlorodibenzodioxin promotes the reaction [lipopolysaccharide, E coli O55-B5 results in increased apoptotic process], in Seminiferous Tubules (PMID 29885354)
- lipopolysaccharide, E coli O55-B5 results in decreased ATP biosynthetic process, in Liver (PMID 24675228)
- Thioctic Acid inhibits the reaction [lipopolysaccharide, E coli O55-B5 results in decreased ATP biosynthetic process], in Liver (PMID 24675228)
- jujuboside A affects the reaction [[lipopolysaccharide, E coli O55-B5 results in increased autophagy] which results in increased autophagosome], in Myocardium (PMID 36502962)
- [lipopolysaccharide, E coli O55-B5 results in increased autophagy] which results in increased autophagosome, in Myocardium (PMID 36502962)
- lipopolysaccharide, E coli O55-B5 results in increased autophagy, in Myocardium (PMID 36502962)
- [Ethanol co-treated with lipopolysaccharide, E coli O55-B5] results in increased cell death, in Hippocampus, Neurons (PMID 33516661)
- [lipopolysaccharide, E coli O55-B5 co-treated with titanium dioxide] affects cell death, in Neurons, Cell Line, Tumor (PMID 27216632)
- [lipopolysaccharide, E coli O55-B5 co-treated with titanium dioxide] results in increased cell death, in Brain, Cell Line (PMID 27216632)
- lipopolysaccharide, E coli O55-B5 results in increased cell death, in Microglia, Cell Line, Transformed (PMID 27216632)
- lipopolysaccharide, E coli O55-B5 results in increased cell death, in Hippocampus, Neurons (PMID 33516661)
- titanium dioxide promotes the reaction [lipopolysaccharide, E coli O55-B5 results in increased cell death], in Microglia, Cell Line, Transformed (PMID 27216632)
- 2-(4-morpholinyl)-8-phenyl-4H-1-benzopyran-4-one affects the reaction [GDF11 protein affects the reaction [[Galactosamine co-treated with lipopolysaccharide, E coli O55-B5] affects cell population proliferation]], in Hepatocytes, Cell Line (PMID 37934488)
- bifenthrin inhibits the reaction [lipopolysaccharide, E coli O55-B5 results in increased cell population proliferation], in Spleen, Leukocytes (PMID 28251819)
- [Galactosamine co-treated with lipopolysaccharide, E coli O55-B5] affects cell population proliferation, in Hepatocytes, Cell Line (PMID 37934488)
- GDF11 protein affects the reaction [[Galactosamine co-treated with lipopolysaccharide, E coli O55-B5] affects cell population proliferation], in Hepatocytes, Cell Line (PMID 37934488)
- lipopolysaccharide, E coli O55-B5 results in increased cell population proliferation, in Spleen, Leukocytes (PMID 28251819)
- Carbonyl Cyanide m-Chlorophenyl Hydrazone promotes the reaction [lipopolysaccharide, E coli O55-B5 affects cellular calcium ion homeostasis], in RAW 264.7 Cells, Intracellular Space (PMID 33524445)
- lipopolysaccharide, E coli O55-B5 affects cellular calcium ion homeostasis, in RAW 264.7 Cells, Intracellular Space (PMID 33524445)
- mitochondrial uncoupler BAM15 promotes the reaction [lipopolysaccharide, E coli O55-B5 affects cellular calcium ion homeostasis], in RAW 264.7 Cells, Intracellular Space (PMID 33524445)
- Niclosamide promotes the reaction [lipopolysaccharide, E coli O55-B5 affects cellular calcium ion homeostasis], in RAW 264.7 Cells, Intracellular Space (PMID 33524445)
- 1,1-dimethylbutyl-1-deoxy-Delta(9)-THC inhibits the reaction [lipopolysaccharide, E coli O55-B5 results in decreased cellular metabolic process], in Brain, Microglia, Cells, Cultured (PMID 30620895)
- 2-chloro-5-nitrobenzanilide affects the reaction [lipopolysaccharide, E coli O55-B5 results in decreased cellular metabolic process], in Brain, Microglia, Cells, Cultured (PMID 30620895)
- 6-methoxyflavone inhibits the reaction [lipopolysaccharide, E coli O55-B5 results in decreased cellular metabolic process], in Microglia, Cell Line, Transformed (PMID 35272244)
- asperuloside inhibits the reaction [lipopolysaccharide, E coli O55-B5 results in decreased cellular metabolic process], in RAW 264.7 Cells (PMID 33974900)
- caryophyllene inhibits the reaction [lipopolysaccharide, E coli O55-B5 results in decreased cellular metabolic process], in Brain, Microglia, Cells, Cultured (PMID 30620895)
- Imipramine promotes the reaction [caryophyllene inhibits the reaction [lipopolysaccharide, E coli O55-B5 results in decreased cellular metabolic process]], in Brain, Microglia, Cells, Cultured (PMID 30620895)
- iodopravadoline inhibits the reaction [1,1-dimethylbutyl-1-deoxy-Delta(9)-THC inhibits the reaction [lipopolysaccharide, E coli O55-B5 results in decreased cellular metabolic process]], in Brain, Microglia, Cells, Cultured (PMID 30620895)
- iodopravadoline inhibits the reaction [caryophyllene inhibits the reaction [lipopolysaccharide, E coli O55-B5 results in decreased cellular metabolic process]], in Brain, Microglia, Cells, Cultured (PMID 30620895)
- lipopolysaccharide, E coli O55-B5 results in decreased cellular metabolic process, in Brain, Microglia, Cells, Cultured (PMID 30620895)
- lipopolysaccharide, E coli O55-B5 results in decreased cellular metabolic process, in RAW 264.7 Cells (PMID 33974900)
- lipopolysaccharide, E coli O55-B5 results in decreased cellular metabolic process, in Microglia, Cell Line, Transformed (PMID 35272244)
- [Ethanol co-treated with lipopolysaccharide, E coli O55-B5] results in decreased cognition (PMID 33516661)
- Ethanol promotes the reaction [lipopolysaccharide, E coli O55-B5 results in decreased cognition] (PMID 33516661)
- lipopolysaccharide, E coli O55-B5 results in decreased cognition (PMID 33516661)
- Acetylcysteine inhibits the reaction [[lipopolysaccharide, E coli O55-B5 results in increased detection of oxidative stress] which results in increased abundance of Malondialdehyde], in Lung (PMID 37369159)
- Acetylcysteine inhibits the reaction [[lipopolysaccharide, E coli O55-B5 results in increased detection of oxidative stress] which results in increased abundance of Malondialdehyde], in Serum (PMID 37369159)
- dapansutrile affects the reaction [lipopolysaccharide, E coli O55-B5 results in increased detection of oxidative stress], in Body Regions (PMID 29378952)
- lipopolysaccharide, E coli O55-B5 results in increased detection of oxidative stress, in Lung (PMID 37369159, 38454815)
- lipopolysaccharide, E coli O55-B5 results in increased detection of oxidative stress, in Serum (PMID 37369159)
- lipopolysaccharide, E coli O55-B5 results in increased detection of oxidative stress, in Body Regions (PMID 29378952)
- [lipopolysaccharide, E coli O55-B5 results in increased detection of oxidative stress] which results in increased abundance of Malondialdehyde, in Lung (PMID 37369159, 38454815)
- [lipopolysaccharide, E coli O55-B5 results in increased detection of oxidative stress] which results in increased abundance of Malondialdehyde, in Serum (PMID 37369159)
- [lipopolysaccharide, E coli O55-B5 results in increased detection of oxidative stress] which results in increased abundance of Reactive Oxygen Species, in Lung (PMID 38454815)
- S-allylmercapto-N-acetylcysteine inhibits the reaction [[lipopolysaccharide, E coli O55-B5 results in increased detection of oxidative stress] which results in increased abundance of Malondialdehyde], in Lung (PMID 37369159)
- S-allylmercapto-N-acetylcysteine inhibits the reaction [[lipopolysaccharide, E coli O55-B5 results in increased detection of oxidative stress] which results in increased abundance of Malondialdehyde], in Serum (PMID 37369159)
- leonurine inhibits the reaction [lipopolysaccharide, E coli O55-B5 results in increased DNA modification], in Myocardium (PMID 31005592)
- leonurine inhibits the reaction [[lipopolysaccharide, E coli O55-B5 results in increased DNA modification] which results in increased abundance of 8-Hydroxy-2'-Deoxyguanosine], in Myocardium (PMID 31005592)
- lipopolysaccharide, E coli O55-B5 results in increased DNA modification, in Myocardium (PMID 31005592)
- [lipopolysaccharide, E coli O55-B5 results in increased DNA modification] which results in increased abundance of 8-Hydroxy-2'-Deoxyguanosine, in Myocardium (PMID 31005592)
- CNR1 protein affects the reaction [lipopolysaccharide, E coli O55-B5 affects female gonad development], in Corpus Luteum (PMID 27470501)
- lipopolysaccharide, E coli O55-B5 affects female gonad development, in Corpus Luteum (PMID 27470501)
- lipopolysaccharide, E coli O55-B5 results in increased ferroptosis, in Lung (PMID 38454815)
- [lipopolysaccharide, E coli O55-B5 results in increased ferroptosis] which results in increased abundance of Iron, in Lung (PMID 38454815)
- 6-methoxyflavone inhibits the reaction [lipopolysaccharide, E coli O55-B5 results in decreased glial cell projection], in Prefrontal Cortex, Microglia (PMID 35272244)
- 6-methoxyflavone inhibits the reaction [lipopolysaccharide, E coli O55-B5 results in decreased glial cell projection], in Substantia Nigra, Microglia (PMID 35272244)
- lipopolysaccharide, E coli O55-B5 results in decreased glial cell projection, in Prefrontal Cortex, Microglia (PMID 35272244)
- lipopolysaccharide, E coli O55-B5 results in decreased glial cell projection, in Substantia Nigra, Microglia (PMID 35272244)
- lipopolysaccharide, E coli O55-B5 results in decreased glutathione biosynthetic process, in Liver, Mitochondria (PMID 24675228)
- Thioctic Acid inhibits the reaction [lipopolysaccharide, E coli O55-B5 results in decreased glutathione biosynthetic process], in Liver, Mitochondria (PMID 24675228)
- 1,1-dimethylbutyl-1-deoxy-Delta(9)-THC inhibits the reaction [[lipopolysaccharide, E coli O55-B5 affects glutathione metabolic process] which results in decreased abundance of Glutathione], in Brain, Microglia, Cells, Cultured, Intracellular Space (PMID 30620895)
- caryophyllene inhibits the reaction [[lipopolysaccharide, E coli O55-B5 affects glutathione metabolic process] which results in decreased abundance of Glutathione], in Brain, Microglia, Cells, Cultured, Intracellular Space (PMID 30620895)
